Adult retina
Organism: Homo sapiens
Source: UniProt tissue, tissue

Members (6):
1. CERKL, NLRP1, RAX, SIX6, VSX1, ZNF408